# Talinolol (INN)
KEGG drug D07184

[Properties]
* Formula: C20H33N3O3
* Exact mass: 363.2522
* Mol weight: 363.49

[Efficacy]
* Antiarrhythmic, beta-Adrenergic receptor antagonist

[Targets]
* ADRB

[Pathways of the targets]
* Neuroactive ligand-receptor interaction (hsa04080)
* Adrenergic signaling in cardiomyocytes (hsa04261)

[Interactions]
* Drug interaction

[Class]
* Cardiovascular agent
* DG01466  Adrenergic receptor antagonist
* DG01464  beta-Adrenergic receptor antagonist (Beta blocker)
* DG01461  beta1-Adrenergic receptor antagonist
* DG01653  Antiarrhythmics
* DG01806  Class II antiarrhythmic agent

[Classification]
* Anatomical Therapeutic Chemical (ATC) classification > C CARDIOVASCULAR SYSTEM > C07 BETA BLOCKING AGENTS > C07A BETA BLOCKING AGENTS > C07AB Beta blocking agents, selective > C07AB13 Talinolol
* Drug groups > Cardiovascular agent > DG01466  Adrenergic receptor antagonist > DG01464  beta-Adrenergic receptor antagonist (Beta blocker) > DG01461  beta1-Adrenergic receptor antagonist
* Drug groups > Cardiovascular agent > DG01653  Antiarrhythmics > DG01806  Class II antiarrhythmic agent
* Target-based classification of drugs > G Protein-coupled receptors > Rhodopsin family > Adrenaline > ADRB

[Comment]
* Propranolol derivative
* ATC code: C07AB13

[Cross-references]
* CAS: 57460-41-0
* PubChem: 51091522
* LigandBox: D07184
* NIKKAJI: J375.035C
